UMP biosynthesis via salvage pathway in Blochmanniella floridana

Class: Pyrimidine metabolism

Sub-pathway: UMP from uracil
Step 1 of 1: Uracil phosphoribosyltransferase, gene upp (Bfl520), UniProt Q7VRS9, EC 2.4.2.9
  UMP + diphosphate = 5-phospho-alpha-D-ribose 1-diphosphate + uracil [RHEA:13017]
  Cofactors: Mg(2+)
  Regulation: Allosterically activated by GTP.
  Evidence for the pathway: by sequence model
